Curated chemical-gene interactions, Comparative Toxicogenomics Database
Organism: Ovis aries

The compound results in increased expression of mRNA:
- NOS3 (PMID 19105596)

Interactions in context:
- the compound affects the reaction [Sodium Salicylate results in decreased activity of PTGS1 protein] (PMID 12538810)
- the compound promotes the reaction [Resveratrol results in decreased activity of PTGS1 protein] (PMID 15020596)

Compound: Hydrogen Peroxide (MeSH D006861)
